PWP2: pathway-derived functional interactions
Reactome functional interaction network. Organism: Homo sapiens.

PWP2 is acted on by [activation, catalysis] EXOSC10, EXOSC5, MTREX, XRN2.
PWP2 is acted on by [activation, same complex, shared input] FCF1, HEATR1, NOL11, NOL6, RPS14, RPS2, RPS6, RPS7, RPS9, RRP36, RRP7A, UTP15, UTP18, UTP4, WDR43, WDR75.
PWP2 is acted on by [activation] BOP1, FTSJ3, NCL, NIP7, NOL12, RBM28, RPS11, RPS13, RPS15A, RPS16, RPS23, RPS24, RPS27, RPS27L, RPS28, RPS3A, RPS5, RPS8, RRP1.
PWP2 is acted on by [catalysis] C1D, EXOSC1, EXOSC2, EXOSC3, EXOSC4, EXOSC6, EXOSC7, EXOSC8, EXOSC9, MPHOSPH6.
PWP2 is functionally linked, without direction, to [same complex] BMS1, DCAF13, DDX47, DDX49, DDX52, DHX37, EMG1, FBL, IMP3, IMP4, KRR1, MPHOSPH10, NOC4L, NOP14, NOP56, NOP58, PDCD11, RCL1, RRP9, SNU13, TBL3, UTP11, UTP14A, UTP20, UTP25, UTP3, UTP6, WDR3, WDR36, WDR46.